Pathway: fatty acid beta-oxidation
Organism: Aeromonas hydrophila subsp. hydrophila (strain ATCC 7966 / DSM 30187 / BCRC 13018 / CCUG 14551 / JCM 1027 / KCTC 2358 / NCIMB 9240 / NCTC 8049)

Class: Lipid metabolism

Member: 3-ketoacyl-CoA thiolase, gene fadA (AHA_0138), UniProt A0KEL0, EC 2.3.1.16
  an acyl-CoA + acetyl-CoA = a 3-oxoacyl-CoA + CoA [RHEA:21564]
  Location: Cytoplasm
  Function: Catalyzes the final step of fatty acid oxidation in which acetyl-CoA is released and the CoA ester of a fatty acid two carbons shorter is formed.
  Evidence for the pathway: by sequence model
Member: Fatty acid oxidation complex subunit alpha, gene fadB (AHA_0139), UniProt A0KEL1, EC 4.2.1.17, 5.1.2.3, 5.3.3.8, 1.1.1.35
  a (3S)-3-hydroxyacyl-CoA + NAD(+) = a 3-oxoacyl-CoA + NADH + H(+) [RHEA:22432]
  a (3S)-3-hydroxyacyl-CoA = a (2E)-enoyl-CoA + H2O [RHEA:16105]
  a 4-saturated-(3S)-3-hydroxyacyl-CoA = a (3E)-enoyl-CoA + H2O [RHEA:20724]
  (3S)-3-hydroxybutanoyl-CoA = (3R)-3-hydroxybutanoyl-CoA [RHEA:21760]
  a (3Z)-enoyl-CoA = a 4-saturated (2E)-enoyl-CoA [RHEA:45900]
  a (3E)-enoyl-CoA = a 4-saturated (2E)-enoyl-CoA [RHEA:45228]
  Function: Involved in the aerobic and anaerobic degradation of long-chain fatty acids via beta-oxidation cycle. Catalyzes the formation of 3-oxoacyl-CoA from enoyl-CoA via L-3-hydroxyacyl-CoA. It can also use D-3-hydroxyacyl-CoA and cis-3-enoyl-CoA as substrate.
  Evidence for the pathway: by sequence model
Member: 3-ketoacyl-CoA thiolase, gene fadI (AHA_2153), UniProt A0KK76, EC 2.3.1.16
  an acyl-CoA + acetyl-CoA = a 3-oxoacyl-CoA + CoA [RHEA:21564]
  Location: Cytoplasm
  Evidence for the pathway: by sequence model
